A drug

Properties:
  Formula: (C42H70O35)n
  Source: Lentinula edodes

Efficacy:
  Antineoplastic, Immunostimulant

Name of this drug: Lentinan (JAN)
KEGG drug D01695

Classification:
  Anatomical Therapeutic Chemical (ATC) classification > L ANTINEOPLASTIC AND IMMUNOMODULATING AGENTS > L03 IMMUNOSTIMULANTS > L03A IMMUNOSTIMULANTS > L03AX Other immunostimulants > L03AX01 Lentinan

Comment:
  Polysaccharide
  Same as: C13156
  ATC code: L03AX01

Cross-references:
  CAS: 37339-90-5
  PubChem: 7848758
  ChEBI: 31770
  J-GLOBAL: J365.171A
